7-hydroxymethyl chlorophyll a reductase
Rhea reaction RHEA:31751

Enzyme classification: EC 1.17.7.2, 7-hydroxymethyl chlorophyll a reductase
Equation: chlorophyllide a + 2 oxidized [2Fe-2S]-[ferredoxin] + H2O = 7(1)-hydroxychlorophyllide a + 2 reduced [2Fe-2S]-[ferredoxin] + 2 H(+)
Left side:
- chlorophyllide a [chlorophyllide a(2−)]: CHEBI:83348; formula C35H32MgN4O5, charge -2; SMILES C=Cc1c(C)c2n3c1=CC1=[N+]4C(=Cc5c(C)c6c7n5[Mg-2]34[N+]3=C(C=2)[C@@H](C)[C@H](CCC(=O)[O-])C3=C7[C-](C(=O)OC)C6=O)C(CC)=C1C
- H2O [water]: CHEBI:15377; formula H2O, charge 0; SMILES O
- 2 x oxidized [2Fe-2S]-[ferredoxin]: GENERIC:10000; reactive part [2Fe-2S](2+) (CHEBI:33737)
Right side:
- 7(1)-hydroxychlorophyllide a [71-hydroxychlorophyllide a(2−)]: CHEBI:83357; formula C35H32MgN4O6, charge -2; SMILES C=Cc1c(C)c2n3c1=CC1=[N+]4C(=Cc5c(C)c6c7n5[Mg-2]34[N+]3=C(C=2)[C@@H](C)[C@H](CCC(=O)[O-])C3=C7[C-](C(=O)OC)C6=O)C(CC)=C1CO
- 2 x reduced [2Fe-2S]-[ferredoxin]: GENERIC:10001; reactive part [2Fe-2S](1+) (CHEBI:33738)
- 2 x H(+) [hydron]: CHEBI:15378; formula H, charge 1; SMILES [H+]
Reaction SMILES (left to right): C=CC1=C(C)/C2=C/C3=[N+]4C(=C5C6=C(C(=O)[C-]5C(=O)OC)/C(C)=C5/C=C7/C(CC)=C(C)C8=[N+]7[Mg-2]4(N65)N2/C1=C\8)[C@@H](CCC(=O)[O-])[C@@H]3C.S1[Fe+]S[Fe+]1.S1[Fe+]S[Fe+]1.[H]O[H]>>C=CC1=C(C)/C2=C/C3=[N+]4C(=C5C6=C(C(=O)[C-]5C(=O)OC)/C(C)=C5/C=C7/C(CC)=C(CO)C8=[N+]7[Mg-2]4(N65)N2/C1=C\8)[C@@H](CCC(=O)[O-])[C@@H]3C.S1[Fe]S[Fe+]1.S1[Fe]S[Fe+]1.[H+].[H+]
Status: approved, chemically balanced.

Literature: PMID:21934147
